Relations of Homo sapiens LINC01852 in Comparative Toxicogenomics Database, through Pathway Commons

LINC01852 is affected by BKM120 [PMID 36139627]; S-(1,2-dichlorovinyl)-L-cysteine [PMID 35811015]; lipopolysaccharide [PMID 35811015]; sotorasib [PMID 36139627]; trametinib [PMID 36139627].